Reaction: (2Z,4E)-2-aminomuconate + H2O = NH4(+) + (2E,4Z)-2-hydroxyhexa-2,4-dienedioate
Mass and charge balanced.
Compounds:
- (2Z,4E)-2-aminomuconate (MNXM1370999; chebi:77859), C6H6NO4, charge -1, SMILES [NH3+]/C(=C\C=C\C(=O)[O-])C(=O)[O-]
- H2O (WATER; mnx:WATER), H2O, charge 0, SMILES [H]O[H]
- NH4(+) (MNXM729302; chebi:28938), H4N, charge 1, SMILES [H][N+]([H])([H])[H]
- (2E,4Z)-2-hydroxyhexa-2,4-dienedioate (MNXM730246; chebi:64016), C6H4O5, charge -2, SMILES O=C([O-])/C=C\C=C(\O)C(=O)[O-]

The same reaction in each source database:
- ModelSEED: H2O + o-Aminomuconate = NH3 + 2-Hydroxymuconate

Names: RXN-8839.c

Source identifiers: ModelSEED rxn25186
MetaNetX MNXR177334
